HO/CO signaling pathway
Heme oxygenase/carbon monoxide in the female reproductive system: an overlooked signalling pathway. David Němeček, et al. Int J Biochem Mol Biol. 2017;8(1):1-12. PMC5259583, F2

HO/CO signaling pathway. In the cell, HO/CO acts through several mechanisms. Besides catalytic function, HO has also a non-enzymatic function. Binding of HO to other protein (e.q. transcription factors) modulate their activity. CO operates through activation/inhibition of several pathways. By modulation of these pathways CO could affect various function of the female reproductive system, for example functions in relation to the oogenesis. See text for details.
